Pathway: thiamine diphosphate biosynthesis
Organism: Streptococcus pyogenes serotype M28 (strain MGAS6180)

Class: Cofactor biosynthesis

Member: Probable tRNA sulfurtransferase, gene thiI (M28_Spy0611), UniProt Q48U81, EC 2.8.1.4
  [ThiI sulfur-carrier protein]-S-sulfanyl-L-cysteine + a uridine in tRNA + 2 reduced [2Fe-2S]-[ferredoxin] + ATP + H(+) = [ThiI sulfur-carrier protein]-L-cysteine + a 4-thiouridine in tRNA + 2 oxidized [2Fe-2S]-[ferredoxin] + AMP + diphosphate [RHEA:24176]
  [ThiS sulfur-carrier protein]-C-terminal Gly-Gly-AMP + S-sulfanyl-L-cysteinyl-[cysteine desulfurase] + AH2 = [ThiS sulfur-carrier protein]-C-terminal-Gly-aminoethanethioate + L-cysteinyl-[cysteine desulfurase] + A + AMP + 2 H(+) [RHEA:43340]
  Location: Cytoplasm
  Function: Catalyzes the ATP-dependent transfer of a sulfur to tRNA to produce 4-thiouridine in position 8 of tRNAs, which functions as a near-UV photosensor. Also catalyzes the transfer of sulfur to the sulfur carrier protein ThiS, forming ThiS-thiocarboxylate. This is a step in the synthesis of thiazole, in the thiamine biosynthesis pathway. The sulfur is donated as persulfide by IscS.
  Evidence for the pathway: by sequence model
